Itpr1 (MGI:MGI:96623)
Organism: Mus musculus
Type: Gene Ontology causal activity model

Annotated activities:
- Itpr1 has inositol 1,4,5-trisphosphate-gated calcium channel activity [author statement supported by traceable reference: PMID 1648733]
- Itpr1 acts causally upstream of or within endoplasmic reticulum calcium ion homeostasis (occurs in fibroblast) [genetic interaction: PMID 15613488]
- Itpr1 acts causally upstream of or within post-embryonic development [mutant phenotype: PMID 17590087]
- Itpr1 acts causally upstream of or within voluntary musculoskeletal movement [mutant phenotype: PMID 17590087]
- Itpr1 acts causally upstream of or within calcium ion transport [direct assay: PMID 16014380]
- Itpr1 has phosphatidylinositol binding [direct assay: PMID 17327232]
- Itpr1 has protein binding; input Irag1; occurs in smooth muscle cell [physical interaction: PMID 15483626]
- Itpr1 has protein binding; input Grid2 [physical interaction: PMID 15579147]
- Itpr1 has protein binding; input Ca8 [physical interaction: PMID 12611586]
- Itpr1 has protein binding; input Trpc4 [physical interaction: PMID 17416589]
- Itpr1 has protein binding; input Epb41l1 [physical interaction: PMID 12444087]
- Itpr1 has protein binding; input Bcl2 [physical interaction: PMID 15613488]
- Itpr1 has protein binding [physical interaction: PMID 15579147]
- Itpr1 has protein binding; input Grm1 [physical interaction: PMID 15579147]
- Itpr1 has protein binding; input Trpc2 [physical interaction: PMID 10051594]
- Itpr1 has protein binding; input Ppp3ca [physical interaction: PMID 12617961]
- Itpr1 has protein binding; input Trpc1 [physical interaction: PMID 17416589]
- Itpr1 has protein binding; input Homer1 [physical interaction: PMID 15579147]
Other statements:
- Itpr1 (located in cytoplasm) [direct assay: PMID 9858485]
- Itpr1 (located in endoplasmic reticulum membrane (part of fibroblast)) [direct assay: PMID 15613488]
- Itpr1 (located in endoplasmic reticulum) [author statement supported by traceable reference: PMID 1648733]
- Itpr1 (located in nuclear envelope) [direct assay: PMID 16014380]
- Itpr1 (located in nuclear inner membrane) [direct assay: PMID 16014380]
- Itpr1 (located in nucleolus) [direct assay: PMID 16014380]
- Itpr1 (located in postsynaptic density (part of cerebellum)) [direct assay: PMID 15579147]
- Itpr1 (located in sarcoplasmic reticulum) [direct assay: PMID 16014380]
- Itpr1 (part of calcineurin complex (part of brain)) [direct assay: PMID 12617961]
- Itpr1 (part of protein-containing complex (located in endothelial cell (part of lung))) [physical interaction: PMID 17416589]